MNXR109785: (E)-4-hydroxyphenylacetaldehyde oxime,[reduced NADPH-hemoprotein reductase]:oxygen oxidoreductase

Reaction: (E)-4-hydroxyphenylacetaldehyde oxime + [Reduced NADPH---hemoprotein reductase] + O2 = [Oxidized NADPH---hemoprotein reductase] + (S)-4-hydroxymandelonitrile + 2 H2O
Not balanced or not checked.
Compounds:
- (E)-4-hydroxyphenylacetaldehyde oxime (MNXM725973; chebi:15666), C8H9NO2, charge 0, SMILES O/N=C/CC1=CC=C(O)C=C1
- [Reduced NADPH---hemoprotein reductase] (MNXM728239; keggC:C03024)
- O2 (MNXM735438; chebi:15379), O2, charge 0, SMILES O=O
- [Oxidized NADPH---hemoprotein reductase] (MNXM729103; keggC:C03161)
- (S)-4-hydroxymandelonitrile (MNXM768; chebi:16660), C8H7NO2, charge 0, SMILES N#C[C@@H](O)C1=CC=C(O)C=C1
- H2O (WATER; mnx:WATER), H2O, charge 0, SMILES [H]O[H]
EC numbers: 1.14.14.37 (4-hydroxyphenylacetaldehyde oxime monooxygenase)

The same reaction in each source database:
- KEGG R05728 ((E)-4-hydroxyphenylacetaldehyde oxime,[reduced NADPH-hemoprotein reductase]:oxygen oxidoreductase): (E)-4-Hydroxyphenylacetaldehyde oxime + [Reduced NADPH---hemoprotein reductase] + Oxygen <=> (S)-4-Hydroxymandelonitrile + [Oxidized NADPH---hemoprotein reductase] + 2 H2O
